Construction of transgenic Ipomoea obscura that exhibits new reddish leaf and flower colors due to introduction of Beta-carotene ketolase and hydroxylase genes
Construction of transgenic Ipomoea obscura that exhibits new reddish leaf and flower colors due to introduction of β-carotene ketolase and hydroxylase genes. Motoyasu Otani, et al. Plant Biotechnol (Tokyo). 2021 Jun 25;38(2):219-226. PMC8329268, F5

Figure 5. Proposed carotenoid biosynthetic pathway in the leaves of transgenic ornamental Ipomoea obscura plants. Heavy blue arrows and narrow black arrows represent metabolic routes mediated by the introduced foreign genes and the endogenous genes, respectively.
